(11Z)-(S)-3-hydroxyhexadec-11-enoyl-CoA (cpd35317) in ModelSEED biochemistry

formula C37H60N7O18P3S, charge -4, mass 1015.898; SMILES CCCC/C=C\CCCCCCC[C@H](O)CC(=O)SCCNC(=O)CCNC(=O)[C@H](O)C(C)(C)COP(=O)([O-])OP(=O)([O-])OC[C@H]1O[C@@H](n2cnc3c(N)ncnc32)[C@H](O)[C@@H]1OP(=O)([O-])[O-]; InChIKey SHGDVNGLFXVIAK-BFVORPHASA-J

Synonyms: (3S,11Z)-3-hydroxyhexadec-11-enoyl-CoA

MetaCyc CPD-17814

Consumed in:
- (11Z)-(S)-3-hydroxyhexadec-11-enoyl-CoA <=> H2O + (2E,11Z)-hexadec-2,11-dienoyl-CoA (rxn45240)
- NAD + (11Z)-(S)-3-hydroxyhexadec-11-enoyl-CoA <=> NADH + H+ + (11Z)-3-oxo-hexadecenoyl-CoA (rxn45732)